Dextran Sulfate
Rattus norvegicus, Comparative Toxicogenomics Database, MeSH D016264

Dextran Sulfate results in increased expression of protein:
- Il1b, Il6, Mpo, Tnf (PMID 21893696)
- Casp1, Hsp90ab1, Il18 (PMID 32470352)
- Ccl3, Sphk1 (PMID 30811821)
- Il10, Il4 (PMID 25777935)
- Ptges, Ptgs2 (PMID 19228061)
- CXCL8 (PMID 36806191)

Dextran Sulfate results in increased expression of mRNA:
- Foxp3, Il10, Il17a, Il1b, Il23a, Il6, Tgfb1 (PMID 20881082)
- Hsp90aa1, Nlrp3 (PMID 32470352)
- Sgpp2 (PMID 30811821)

Dextran Sulfate results in decreased activity of protein:
- Cyp1a2, Cyp2b1, Cyp2e1 (PMID 28438436)

Dextran Sulfate results in increased phosphorylation of protein:
- Mapk1, Mapk3, Nfkbia (PMID 36806191)

Dextran Sulfate results in decreased expression of mRNA:
- Il15, Pgf (PMID 16375993)

Dextran Sulfate results in increased activity of protein:
- Mpo (PMID 15339030)

Dextran Sulfate results in increased expression of protein modified form:
- Mtor (PMID 32470352)

Dextran Sulfate results in decreased expression of protein:
- Ppargc1a (PMID 30811821)

Interactions in context:
- banxia xiexin decoction inhibits the reaction [Dextran Sulfate results in increased expression of and results in increased phosphorylation of AKT1 protein] (PMID 36806191)
- Dextran Sulfate results in increased expression of and results in increased phosphorylation of AKT1 protein (PMID 36806191)
- palmatine inhibits the reaction [Dextran Sulfate results in increased expression of and results in increased phosphorylation of AKT1 protein] (PMID 36806191)
- Sulfasalazine inhibits the reaction [Dextran Sulfate results in increased expression of and results in increased phosphorylation of AKT1 protein] (PMID 36806191)
- celastrol inhibits the reaction [Dextran Sulfate results in increased expression of CASP1 protein] (PMID 32470352)
- N-(1,2,3,5,6,7-hexahydro-S-indacen-4-ylcarbamoyl)-4-(2-hydroxy-2-propanyl)-2-furansulfonamide inhibits the reaction [Dextran Sulfate results in increased expression of CASP1 protein] (PMID 32470352)
- N-(1,2,3,5,6,7-hexahydro-S-indacen-4-ylcarbamoyl)-4-(2-hydroxy-2-propanyl)-2-furansulfonamide promotes the reaction [celastrol inhibits the reaction [Dextran Sulfate results in increased expression of CASP1 protein]] (PMID 32470352)
- Hesperidin inhibits the reaction [Dextran Sulfate results in increased expression of CCL3 protein] (PMID 30811821)
- banxia xiexin decoction inhibits the reaction [Dextran Sulfate results in increased expression of CXCL8 protein] (PMID 36806191)
- palmatine inhibits the reaction [Dextran Sulfate results in increased expression of CXCL8 protein] (PMID 36806191)
- Sulfasalazine inhibits the reaction [Dextran Sulfate results in increased expression of CXCL8 protein] (PMID 36806191)
- [Dextran Sulfate results in decreased activity of CYP1A2 protein] which results in decreased chemical synthesis of Acetaminophen (PMID 28438436)
- [Dextran Sulfate results in decreased activity of CYP2B1 protein] which results in decreased chemical synthesis of hydroxybupropion (PMID 28438436)
- [Dextran Sulfate results in decreased activity of CYP2E1 protein] which results in decreased chemical synthesis of 6-hydroxychlorzoxazone (PMID 28438436)
- kappa-casein glycomacropeptide inhibits the reaction [Dextran Sulfate results in increased expression of FOXP3 mRNA] (PMID 20881082)
- celastrol inhibits the reaction [Dextran Sulfate results in increased expression of HSP90AA1 mRNA] (PMID 32470352)
- celastrol inhibits the reaction [Dextran Sulfate results in increased expression of HSP90AB1 protein] (PMID 32470352)
- kappa-casein glycomacropeptide inhibits the reaction [Dextran Sulfate results in increased expression of IL10 mRNA] (PMID 20881082)
- Oligosaccharides inhibits the reaction [Dextran Sulfate results in decreased expression of IL15 mRNA] (PMID 16375993)
- kappa-casein glycomacropeptide inhibits the reaction [Dextran Sulfate results in increased expression of IL17A mRNA] (PMID 20881082)
- celastrol inhibits the reaction [Dextran Sulfate results in increased expression of IL18 protein] (PMID 32470352)
- celastrol promotes the reaction [N-(1,2,3,5,6,7-hexahydro-S-indacen-4-ylcarbamoyl)-4-(2-hydroxy-2-propanyl)-2-furansulfonamide inhibits the reaction [Dextran Sulfate results in increased expression of IL18 protein]] (PMID 32470352)
- N-(1,2,3,5,6,7-hexahydro-S-indacen-4-ylcarbamoyl)-4-(2-hydroxy-2-propanyl)-2-furansulfonamide inhibits the reaction [Dextran Sulfate results in increased expression of IL18 protein] (PMID 32470352)
- N-(1,2,3,5,6,7-hexahydro-S-indacen-4-ylcarbamoyl)-4-(2-hydroxy-2-propanyl)-2-furansulfonamide promotes the reaction [celastrol inhibits the reaction [Dextran Sulfate results in increased expression of IL18 protein]] (PMID 32470352)
- [Azoxymethane co-treated with Dextran Sulfate] results in increased expression of IL1B protein (PMID 19028472)
- banxia xiexin decoction inhibits the reaction [Dextran Sulfate results in increased expression of IL1B protein] (PMID 36806191)
- celastrol inhibits the reaction [Dextran Sulfate results in increased expression of IL1B protein] (PMID 32470352)
- celastrol promotes the reaction [N-(1,2,3,5,6,7-hexahydro-S-indacen-4-ylcarbamoyl)-4-(2-hydroxy-2-propanyl)-2-furansulfonamide inhibits the reaction [Dextran Sulfate results in increased expression of IL1B protein]] (PMID 32470352)
- kappa-casein glycomacropeptide inhibits the reaction [Dextran Sulfate results in increased expression of IL1B mRNA] (PMID 20881082)
- Melatonin inhibits the reaction [[Azoxymethane co-treated with Dextran Sulfate] results in increased expression of IL1B protein] (PMID 19028472)
- N-(1,2,3,5,6,7-hexahydro-S-indacen-4-ylcarbamoyl)-4-(2-hydroxy-2-propanyl)-2-furansulfonamide inhibits the reaction [Dextran Sulfate results in increased expression of IL1B protein] (PMID 32470352)
- palmatine inhibits the reaction [Dextran Sulfate results in increased expression of IL1B protein] (PMID 36806191)
- Sulfasalazine inhibits the reaction [Dextran Sulfate results in increased expression of IL1B protein] (PMID 36806191)
- kappa-casein glycomacropeptide inhibits the reaction [Dextran Sulfate results in increased expression of IL23A mRNA] (PMID 20881082)
- banxia xiexin decoction inhibits the reaction [Dextran Sulfate results in increased expression of IL6 protein] (PMID 36806191)
- celastrol inhibits the reaction [Dextran Sulfate results in increased expression of IL6 protein] (PMID 32470352)
- celastrol promotes the reaction [N-(1,2,3,5,6,7-hexahydro-S-indacen-4-ylcarbamoyl)-4-(2-hydroxy-2-propanyl)-2-furansulfonamide inhibits the reaction [Dextran Sulfate results in increased expression of IL6 protein]] (PMID 32470352)
- kappa-casein glycomacropeptide inhibits the reaction [Dextran Sulfate results in increased expression of IL6 mRNA] (PMID 20881082)
- N-(1,2,3,5,6,7-hexahydro-S-indacen-4-ylcarbamoyl)-4-(2-hydroxy-2-propanyl)-2-furansulfonamide inhibits the reaction [Dextran Sulfate results in increased expression of IL6 protein] (PMID 32470352)
- palmatine inhibits the reaction [Dextran Sulfate results in increased expression of IL6 protein] (PMID 36806191)
- Sulfasalazine inhibits the reaction [Dextran Sulfate results in increased expression of IL6 protein] (PMID 36806191)
- banxia xiexin decoction inhibits the reaction [Dextran Sulfate results in increased phosphorylation of MAPK1 protein] (PMID 36806191)
- palmatine inhibits the reaction [Dextran Sulfate results in increased phosphorylation of MAPK1 protein] (PMID 36806191)
- Sulfasalazine inhibits the reaction [Dextran Sulfate results in increased phosphorylation of MAPK1 protein] (PMID 36806191)
- banxia xiexin decoction inhibits the reaction [Dextran Sulfate results in increased phosphorylation of MAPK3 protein] (PMID 36806191)
- palmatine inhibits the reaction [Dextran Sulfate results in increased phosphorylation of MAPK3 protein] (PMID 36806191)
- Sulfasalazine inhibits the reaction [Dextran Sulfate results in increased phosphorylation of MAPK3 protein] (PMID 36806191)
- [Azoxymethane co-treated with Dextran Sulfate] results in increased expression of MKI67 protein (PMID 19028472)
- Melatonin inhibits the reaction [[Azoxymethane co-treated with Dextran Sulfate] results in increased expression of MKI67 protein] (PMID 19028472)
- Capsaicin inhibits the reaction [Dextran Sulfate results in increased activity of MPO protein] (PMID 15573930)
- celastrol inhibits the reaction [Dextran Sulfate results in increased expression of MPO protein] (PMID 32470352)
- kappa-casein glycomacropeptide inhibits the reaction [Dextran Sulfate results in increased activity of MPO protein] (PMID 20881082)
- lafutidine inhibits the reaction [Dextran Sulfate results in increased activity of MPO protein] (PMID 15573930)
- N-(1,2,3,5,6,7-hexahydro-S-indacen-4-ylcarbamoyl)-4-(2-hydroxy-2-propanyl)-2-furansulfonamide inhibits the reaction [Dextran Sulfate results in increased expression of MPO protein] (PMID 32470352)
- Oligosaccharides inhibits the reaction [Dextran Sulfate results in increased activity of MPO protein] (PMID 16375993)
- Olmesartan Medoxomil inhibits the reaction [Dextran Sulfate results in increased activity of MPO protein] (PMID 23665423)
- Rosiglitazone inhibits the reaction [Dextran Sulfate results in increased expression of MPO protein] (PMID 21893696)
- Sulfasalazine inhibits the reaction [Dextran Sulfate results in increased activity of MPO protein] (PMID 23665423)
- zileuton inhibits the reaction [Dextran Sulfate results in increased activity of MPO protein] (PMID 15339030)
- celastrol inhibits the reaction [Dextran Sulfate results in increased expression of MTOR protein modified form] (PMID 32470352)
- [Azoxymethane co-treated with Dextran Sulfate] results in increased expression of NFKB1 protein (PMID 19028472)
- Melatonin inhibits the reaction [[Azoxymethane co-treated with Dextran Sulfate] results in increased expression of NFKB1 protein] (PMID 19028472)
- banxia xiexin decoction inhibits the reaction [Dextran Sulfate results in increased phosphorylation of NFKBIA protein] (PMID 36806191)
- palmatine inhibits the reaction [Dextran Sulfate results in increased phosphorylation of NFKBIA protein] (PMID 36806191)
- Sulfasalazine inhibits the reaction [Dextran Sulfate results in increased phosphorylation of NFKBIA protein] (PMID 36806191)
- celastrol inhibits the reaction [Dextran Sulfate results in increased expression of NLRP3 mRNA] (PMID 32470352)
- N-(1,2,3,5,6,7-hexahydro-S-indacen-4-ylcarbamoyl)-4-(2-hydroxy-2-propanyl)-2-furansulfonamide inhibits the reaction [Dextran Sulfate results in increased expression of NLRP3 mRNA] (PMID 32470352)
- N-(1,2,3,5,6,7-hexahydro-S-indacen-4-ylcarbamoyl)-4-(2-hydroxy-2-propanyl)-2-furansulfonamide promotes the reaction [celastrol inhibits the reaction [Dextran Sulfate results in increased expression of NLRP3 mRNA]] (PMID 32470352)
- [Azoxymethane co-treated with Dextran Sulfate] results in increased expression of PCNA protein (PMID 19028472)
- Melatonin inhibits the reaction [[Azoxymethane co-treated with Dextran Sulfate] results in increased expression of PCNA protein] (PMID 19028472)
- Oligosaccharides inhibits the reaction [Dextran Sulfate results in decreased expression of PGF mRNA] (PMID 16375993)
- Hesperidin inhibits the reaction [Dextran Sulfate results in decreased expression of PPARGC1A protein] (PMID 30811821)
- Resveratrol inhibits the reaction [Dextran Sulfate results in increased expression of PTGES protein] (PMID 19228061)
- Resveratrol inhibits the reaction [Dextran Sulfate results in increased expression of PTGS2 protein] (PMID 19228061)
- banxia xiexin decoction inhibits the reaction [Dextran Sulfate results in increased expression of and results in increased phosphorylation of RELA protein] (PMID 36806191)
- Dextran Sulfate results in increased expression of and results in increased phosphorylation of RELA protein (PMID 36806191)
- palmatine inhibits the reaction [Dextran Sulfate results in increased expression of and results in increased phosphorylation of RELA protein] (PMID 36806191)
- Sulfasalazine inhibits the reaction [Dextran Sulfate results in increased expression of and results in increased phosphorylation of RELA protein] (PMID 36806191)
- Hesperidin inhibits the reaction [Dextran Sulfate results in increased expression of SGPP2 mRNA] (PMID 30811821)
- Hesperidin inhibits the reaction [Dextran Sulfate results in increased expression of SPHK1 protein] (PMID 30811821)
- [Azoxymethane co-treated with Dextran Sulfate] results in increased expression of STAT3 protein (PMID 19028472)
- Melatonin inhibits the reaction [[Azoxymethane co-treated with Dextran Sulfate] results in increased expression of STAT3 protein] (PMID 19028472)
- kappa-casein glycomacropeptide inhibits the reaction [Dextran Sulfate results in increased expression of TGFB1 mRNA] (PMID 20881082)
- [Azoxymethane co-treated with Dextran Sulfate] results in increased expression of TNF protein (PMID 19028472)
- banxia xiexin decoction inhibits the reaction [Dextran Sulfate results in increased expression of TNF protein] (PMID 36806191)
- [bisphenol A diglycidyl ether co-treated with Dextran Sulfate co-treated with Rosiglitazone] results in increased expression of TNF protein (PMID 21893696)
- [bisphenol A diglycidyl ether co-treated with Dextran Sulfate] results in increased expression of TNF protein (PMID 21893696)
- celastrol inhibits the reaction [Dextran Sulfate results in increased expression of TNF protein] (PMID 32470352)
- celastrol promotes the reaction [N-(1,2,3,5,6,7-hexahydro-S-indacen-4-ylcarbamoyl)-4-(2-hydroxy-2-propanyl)-2-furansulfonamide inhibits the reaction [Dextran Sulfate results in increased expression of TNF protein]] (PMID 32470352)
- Melatonin inhibits the reaction [[Azoxymethane co-treated with Dextran Sulfate] results in increased expression of TNF protein] (PMID 19028472)
- N-(1,2,3,5,6,7-hexahydro-S-indacen-4-ylcarbamoyl)-4-(2-hydroxy-2-propanyl)-2-furansulfonamide inhibits the reaction [Dextran Sulfate results in increased expression of TNF protein] (PMID 32470352)
- Olmesartan Medoxomil inhibits the reaction [Dextran Sulfate results in increased expression of TNF protein] (PMID 23665423)
- palmatine inhibits the reaction [Dextran Sulfate results in increased expression of TNF protein] (PMID 36806191)
- Rosiglitazone inhibits the reaction [Dextran Sulfate results in increased expression of TNF protein] (PMID 21893696)
- Sulfasalazine inhibits the reaction [Dextran Sulfate results in increased expression of TNF protein] (PMID 23665423, 36806191)

Effects on cell and tissue processes:
- Dextran Sulfate results in increased alkaline phosphatase activity, in Colon (PMID 20881082)
- kappa-casein glycomacropeptide affects the reaction [Dextran Sulfate results in increased alkaline phosphatase activity], in Colon (PMID 20881082)
- [Dextran Sulfate results in increased negative regulation of protein serine/threonine kinase activity] which results in decreased AMP-activated protein kinase activity, in Colon (PMID 32470352)
- [N-(1,2,3,5,6,7-hexahydro-S-indacen-4-ylcarbamoyl)-4-(2-hydroxy-2-propanyl)-2-furansulfonamide co-treated with celastrol] inhibits the reaction [[Dextran Sulfate results in increased negative regulation of protein serine/threonine kinase activity] which results in decreased AMP-activated protein kinase activity], in Colon (PMID 32470352)
- Dextran Sulfate results in increased apoptotic process, in Colon, Intestinal Mucosa (PMID 10783320)
- nimesulide promotes the reaction [Dextran Sulfate results in increased apoptotic process], in Colon, Intestinal Mucosa (PMID 10783320)
- Dextran Sulfate results in increased glutathione metabolic process, in Colon (PMID 32470352)
- [Dextran Sulfate results in increased glutathione metabolic process] which results in decreased abundance of Glutathione, in Colon (PMID 32470352)
- [N-(1,2,3,5,6,7-hexahydro-S-indacen-4-ylcarbamoyl)-4-(2-hydroxy-2-propanyl)-2-furansulfonamide co-treated with celastrol] inhibits the reaction [Dextran Sulfate results in increased glutathione metabolic process], in Colon (PMID 32470352)
- [N-(1,2,3,5,6,7-hexahydro-S-indacen-4-ylcarbamoyl)-4-(2-hydroxy-2-propanyl)-2-furansulfonamide co-treated with celastrol] inhibits the reaction [[Dextran Sulfate results in increased glutathione metabolic process] which results in decreased abundance of Glutathione], in Colon (PMID 32470352)
- banxia xiexin decoction inhibits the reaction [Dextran Sulfate results in increased leukocyte migration involved in inflammatory response], in Colon (PMID 36806191)
- Dextran Sulfate results in increased leukocyte migration involved in inflammatory response, in Colon (PMID 36806191)
- palmatine inhibits the reaction [Dextran Sulfate results in increased leukocyte migration involved in inflammatory response], in Colon (PMID 36806191)
- Sulfasalazine inhibits the reaction [Dextran Sulfate results in increased leukocyte migration involved in inflammatory response], in Colon (PMID 36806191)
- celastrol inhibits the reaction [Dextran Sulfate results in increased lipid oxidation], in Colon (PMID 32470352)
- celastrol inhibits the reaction [[Dextran Sulfate results in increased lipid oxidation] which results in increased abundance of Malondialdehyde], in Colon (PMID 32470352)
- celastrol promotes the reaction [N-(1,2,3,5,6,7-hexahydro-S-indacen-4-ylcarbamoyl)-4-(2-hydroxy-2-propanyl)-2-furansulfonamide inhibits the reaction [Dextran Sulfate results in increased lipid oxidation]], in Colon (PMID 32470352)
- celastrol promotes the reaction [N-(1,2,3,5,6,7-hexahydro-S-indacen-4-ylcarbamoyl)-4-(2-hydroxy-2-propanyl)-2-furansulfonamide inhibits the reaction [[Dextran Sulfate results in increased lipid oxidation] which results in increased abundance of Malondialdehyde]], in Colon (PMID 32470352)
- Dextran Sulfate results in increased lipid oxidation, in Colon (PMID 32470352)
- [Dextran Sulfate results in increased lipid oxidation] which results in increased abundance of Malondialdehyde, in Colon (PMID 32470352)
- N-(1,2,3,5,6,7-hexahydro-S-indacen-4-ylcarbamoyl)-4-(2-hydroxy-2-propanyl)-2-furansulfonamide inhibits the reaction [Dextran Sulfate results in increased lipid oxidation], in Colon (PMID 32470352)
- N-(1,2,3,5,6,7-hexahydro-S-indacen-4-ylcarbamoyl)-4-(2-hydroxy-2-propanyl)-2-furansulfonamide inhibits the reaction [[Dextran Sulfate results in increased lipid oxidation] which results in increased abundance of Malondialdehyde], in Colon (PMID 32470352)
- Dextran Sulfate results in increased negative regulation of protein serine/threonine kinase activity, in Colon (PMID 32470352)
- [N-(1,2,3,5,6,7-hexahydro-S-indacen-4-ylcarbamoyl)-4-(2-hydroxy-2-propanyl)-2-furansulfonamide co-treated with celastrol] inhibits the reaction [Dextran Sulfate results in increased negative regulation of protein serine/threonine kinase activity], in Colon (PMID 32470352)
- celastrol inhibits the reaction [Dextran Sulfate results in increased negative regulation of superoxide dismutase activity], in Colon (PMID 32470352)
- Dextran Sulfate results in increased negative regulation of superoxide dismutase activity, in Colon (PMID 32470352)
- Dextran Sulfate results in increased nitric oxide biosynthetic process, in Colon (PMID 30811821)
- Hesperidin inhibits the reaction [Dextran Sulfate results in increased nitric oxide biosynthetic process], in Colon (PMID 30811821)
- Dextran Sulfate results in increased response to oxidative stress, in Colon, Intestinal Mucosa (PMID 10783320)
- nimesulide inhibits the reaction [Dextran Sulfate results in increased response to oxidative stress], in Colon, Intestinal Mucosa (PMID 10783320)
- Dextran Sulfate results in decreased superoxide dismutase activity, in Colon (PMID 30811821)
- Hesperidin inhibits the reaction [Dextran Sulfate results in decreased superoxide dismutase activity], in Colon (PMID 30811821)
